Type: protein
Organism: Homo sapiens

Curated causal relations that act on it:
1. IHH (Indian hedgehog protein) down-regulates the activity of [this protein] by binding.
  Evidence (PMID 9811851; Homo sapiens, skin): Biochemical analysis of ptch and [this protein] shows that they both bind to all hedgehog family members with similar affinity and that they can form a complex with smo.Current models suggest that binding of Shh to PTCH prevents the normal inhibition of the seven-transmembrane-protein Smoothened (SMO) by PTCH.
2. SHH (Sonic hedgehog protein) down-regulates the activity of [this protein] by binding.
  Evidence (PMID 9811851; Homo sapiens, skin): Biochemical analysis of ptch and [this protein] shows that they both bind to all hedgehog family members with similar affinity and that they can form a complex with smo.Current models suggest that binding of Shh to PTCH prevents the normal inhibition of the seven-transmembrane-protein Smoothened (SMO) by PTCH.

Regulated entity: PTCH2
Identifier: Q9Y6C5
Protein name: Protein patched homolog 2